EC 3.1.3.94: D-galactose 1-phosphate phosphatase (BRENDA)

Parthasarathy, R.; Parthasarathy, L.; Vadnal, R. Brain inositol monophosphatase identified as a galactose 1-phosphatase (1997), Brain Res., 778, 99-106.
Organisms: Bos taurus, Homo sapiens, Rattus norvegicus
Natural substrates and products: alpha-D-galactose 1-phosphate + H2O -> D-galactose + phosphate [Homo sapiens, Rattus norvegicus, Bos taurus]
Substrates and products: alpha-D-galactose 1-phosphate + H2O -> D-galactose + phosphate (the enzyme also has the activity of EC 3.1.3.25, inositol-phosphate phosphatase) [Homo sapiens, Rattus norvegicus, Bos taurus]
Metals and ions: Mg2+ (3 mM of Mg2+ is the optimal concentration) [Homo sapiens, Rattus norvegicus, Bos taurus]
Inhibitors (-): Ba2+ [Bos taurus, Homo sapiens, Rattus norvegicus]; Ca2+ [Bos taurus, Homo sapiens, Rattus norvegicus]; Li+ (0.1 mM to 10 mM, the lithium inhibition profile is uncompetitive type) [Bos taurus, Homo sapiens, Rattus norvegicus]; Mn2+ [Bos taurus, Homo sapiens, Rattus norvegicus]
Source tissue: brain [Homo sapiens, Rattus norvegicus, Bos taurus]
Subunits: x * 29000, SDS-PAGE [Rattus norvegicus]; dimer (2 * 29000, SDS-PAGE) [Bos taurus]
Molecular weight: 29000 Da (2 * 29000, SDS-PAGE) [Bos taurus]; 29000 Da (x * 29000, SDS-PAGE) [Rattus norvegicus]; 58000 Da (gel filtration) [Bos taurus]
Thermal stability: 80 °C (15 min, activity is unaffected) [Homo sapiens, Rattus norvegicus, Bos taurus]
Cloning: expression in Escherichia coli [Homo sapiens]